benoxaprofen
Rattus norvegicus, Comparative Toxicogenomics Database, MeSH C011677

Benoxaprofen results in increased expression of protein:
- Cyp1a1, Cyp1a2, Cyp4a1, Ehhadh (PMID 2069584)

Benoxaprofen results in decreased activity of protein:
- Alox12 (PMID 3928952)
- Alox5 (PMID 2724698)

Interactions in context:
- benoxaprofen inhibits the reaction [LHB protein results in increased abundance of Pregnenolone] (PMID 6430271)
- benoxaprofen inhibits the reaction [LHB protein results in increased abundance of Testosterone] (PMID 6430271)

Effects on cell and tissue processes:
- benoxaprofen inhibits the reaction [Arachidonic Acid results in decreased cell population proliferation], in Colon, Epithelial Cells (PMID 6436837)
- benoxaprofen inhibits the reaction [Arachidonic Acid results in decreased cell population proliferation], in Colon (PMID 6436837)
- benoxaprofen results in decreased leukocyte chemotaxis, in Leukocytes, Mononuclear (PMID 6145764)
